CellML model, repository ModelEngineering/ExplorerSB: A novel computational model of the human ventricular action potential and Ca transient

Publication: PMID 19835882

This CellML model is part of a CellML 1.1 model, this segment contain the 'vclamp' or voltage clamp stimulus protocol. The units are consistent throughout and it runs in OpenCell to recreate the published results.
ABSTRACT: We have developed a detailed mathematical model for Ca handling and ionic currents in the human ventricular myocyte. Our aims were to: (1) simulate basic excitation-contraction coupling phenomena; (2) use realistic repolarizing K current densities; (3) reach steady-state. The model relies on the framework of the rabbit myocyte model previously developed by our group, with subsarcolemmal and junctional compartments where ion channels sense higher [Ca] vs. bulk cytosol. Ion channels and transporters have been modeled on the basis of the most recent experimental data from human ventricular myocytes. Rapidly and slowly inactivating components of I(to) have been formulated to differentiate between endocardial and epicardial myocytes. Transmural gradients of Ca handling proteins and Na pump were also simulated. The model has been validated against a wide set of experimental data including action potential duration (APD) adaptation and restitution, frequency-dependent increase in Ca transient peak and [Na](i). Interestingly, Na accumulation at fast heart rate is a major determinant of APD shortening, via outward shifts in Na pump and Na-Ca exchange currents. We investigated the effects of blocking K currents on APD and repolarization reserve: I(Ks) block does not affect the former and slightly reduces the latter; I(K1) blockade modestly increases APD and more strongly reduces repolarization reserve; I(Kr) blockers significantly prolong APD, an effect exacerbated as pacing frequency is decreased, in good agreement with experimental results in human myocytes. We conclude that this model provides a useful framework to explore excitation-contraction coupling mechanisms and repolarization abnormalities at the single myocyte level.
The original paper reference is cited below:
A novel computational model of the human ventricular action potential and Ca transient, Eleonora Grandi, Francesco S. Pasqualini, Donald M. Bers, 2010, Journal of Molecular and Cellular Cardiology, volume 48, 112-121. PubMed ID: 19835882

Component Protocol
  values: V_hold = -40 mV, V_test = 50 mV, R_clamp = 0.02 uF per mS
  V_clamp = {V_test if time > 500 and time < 5500; otherwise V_hold}
  I_app = (V_clamp - V_m) / R_clamp